# HOXA1
Organism: Homo sapiens
Identifier: P49639
Protein name: Homeobox protein Hox-A1

Regulation collected from pathway and interaction resources:
1. PKNOX1 (Homeobox protein PKNOX1) activates HOXA1 [SIGNOR, SPIKE; PMID 9582372, 16189514]
2. KMT2A (Histone-lysine N-methyltransferase 2A) activates HOXA1 [SPIKE; PMID 15941828]
3. RARA (Retinoic acid receptor alpha) acts on HOXA1 [SPIKE; PMID 16081280]
4. RARA (Retinoic acid receptor alpha) induces transcription of HOXA1 [GEREDB, IntAct, PAZAR, RegNetwork, TRED, DoRothEA confidence A; PMID 19131338, 25303530]
5. RARG (Retinoic acid receptor gamma) induces transcription of HOXA1 [ExTRI, TFactS; PMID 20231276, 21087926]
6. E2F4 (Transcription factor E2F4) regulates transcription of HOXA1 [HTRIdb; PMID 17531812]
7. ESR1 (Estrogen receptor) induces transcription of HOXA1 [HTRI, HTRIdb, DoRothEA confidence D; PMID 20034404]
8. KDM6A (Lysine-specific demethylase 6A) induces transcription of HOXA1 [SIGNOR; PMID 24561908]
9. RXRA (Retinoic acid receptor RXR-alpha) induces transcription of HOXA1 [TFactS; PMID 20231276]
10. Transcription factors without a cited paper, each regulates transcription of HOXA1: KMT2A [TFe, DoRothEA confidence A]
11. hsa-miR-100 targets the mRNA of HOXA1 [miRTarBase; PMID 24559685, 24586203, 32364673]
12. hsa-miR-10a-5p targets the mRNA of HOXA1 [miRTarBase, miRecords; PMID 16549775, 24498243]
13. hsa-miR-99a targets the mRNA of HOXA1 [miRTarBase; PMID 24312487, 26417931]
14. hsa-miR-100* targets the mRNA of HOXA1 [miRTarBase; PMID 32021301]
15. hsa-miR-210-3p targets the mRNA of HOXA1 [miRTarBase; PMID 19782034]
16. HOTTIP acts on HOXA1 [LncRNADisease; PMID 21423168]
17. Binding partners, no direction known: ADAMTSL4 [HuRI, IntAct; PMID 25416956, 32296183]; BLZF1 [HuRI, IntAct; PMID 25416956, 32296183]; CCN3 [HuRI, IntAct; PMID 21653829, 32296183]; CHIC2 [HPRD, HuRI, IntAct, SPIKE; PMID 16189514, 32296183]; EFEMP1 [HuRI, IntAct; PMID 21653829, 32296183]; EFEMP2 [HPRD, SPIKE; PMID 16189514, 16713569]; EGFL7 [HuRI, IntAct; PMID 21653829, 32296183]; FAM221A [HuRI, IntAct; PMID 21653829, 32296183]; GRN [HINT, HPRD, HuRI, IntAct, SPIKE; PMID 25910212, 16189514, 21653829, 25416956, 31515488, 32296183, 32814053, 16713569]; HOXA1 [HINT, HuRI, IntAct; PMID 27382069, 21516116, 25416956, 30886144, 32296183]; KRT31 [HuRI, IntAct; PMID 25416956, 31515488, 32296183]; KRT38 [HuRI, IntAct; PMID 25416956, 32296183]; KRTAP10-11 [HuRI, IntAct; PMID 25416956, 32296183]; KRTAP10-5 [HuRI, IntAct; PMID 25416956, 32296183]; KRTAP10-8 [HuRI, IntAct; PMID 25416956, 32296183]; KRTAP10-9 [HuRI, IntAct; PMID 25416956, 32296183]; KRTAP12-1 [HuRI, IntAct; PMID 25416956, 32296183]; KRTAP12-4 [HuRI, IntAct; PMID 25416956, 32296183]; KRTAP26-1 [HuRI, IntAct; PMID 25416956, 32296183]; KRTAP4-11 [HuRI, IntAct; PMID 21653829, 25416956, 32296183]; KRTAP4-12 [HPRD, HuRI, IntAct, SPIKE; PMID 16189514, 25416956, 32296183, 16713569]; KRTAP4-2 [HuRI, IntAct; PMID 25416956, 32296183]; KRTAP5-6 [HuRI, IntAct; PMID 25416956, 32296183]; KRTAP5-9 [HuRI, IntAct; PMID 25416956, 32296183]; KRTAP9-2 [HuRI, IntAct; PMID 25416956, 32296183]; LCE1B [HuRI, IntAct; PMID 25416956, 29892012, 31515488, 32296183]; LCE4A [HuRI, IntAct; PMID 25416956, 32296183]; LGALS13 [HuRI, IntAct; PMID 25416956, 32296183]; LPXN [HPRD, SPIKE; PMID 16189514]; MDFI [HPRD, HuRI, IntAct, SPIKE; PMID 16189514, 21653829, 30886144, 32296183, 16713569]
18. Binding partners, no direction known: PLSCR1 [HPRD, SPIKE; PMID 16189514, 16713569]; PRNP [Lit-BM-17, SPIKE; PMID 18482256]; PRNP [Lit-BM-17, SPIKE; PMID 18482256]; RGS17 [HuRI, IntAct; PMID 25416956, 32296183]; SDCBP [HuRI, IntAct; PMID 25416956, 32296183]; SLIT1 [HuRI, IntAct; PMID 21653829, 32296183]; SPRY1 [HuRI, IntAct; PMID 25416956, 32296183]; TBC1D10C [HuRI, IntAct; PMID 25416956, 32296183]; TRAF2 [HINT, HuRI; PMID 27382069]; TRAPPC6A [HPRD, SPIKE; PMID 16189514]; TRIM42 [HuRI, IntAct; PMID 25416956, 32296183]; TRIP6 [HPRD, SPIKE; PMID 16189514, 16713569]

Intercellular roles and location: intracellular